An enzyme

Reaction
- n UDP-alpha-D-glucose + 4-O-{poly[(2R)-glycerophospho]-(2R)-glycerophospho}-N-acetyl-beta-D-mannosaminyl-(1->4)-N-acetyl-alpha-D-glucosaminyl-diphospho-ditrans,octacis-undecaprenol = n UDP + 4-O-{poly[(2R)-2-alpha-D-glucosyl-1-glycerophospho]-(2R)-glycerophospho}-N-acetyl-beta-D-mannosaminyl-(1->4)-N-acetyl-alpha-D-glucosaminyl-diphospho-ditrans,octacis-undecaprenol

Reactions in KEGG
- n UDP-glucose + 4-O-{Poly[(2R)-glycerophospho]-(2R)-glycerophospho}-N-acetyl-beta-D-mannosaminyl-(1->4)-N-acetyl-alpha-D-glucosaminyl-diphospho-ditrans,octacis-undecaprenol <=> n UDP + 4-O-{Poly[(2R)-2-alpha-D-glucosyl-1-glycerophospho]-(2R)-glycerophospho}-N-acetyl-beta-D-mannosaminyl-(1->4)-N-acetyl-alpha-D-glucosaminyl-diphospho-ditrans,octacis-undecaprenol (R12807)
- n UDP-D-glucose + PolyGroP-WTA <=> n UDP + alpha-Glycosylated WTA (R12862)

Substrates
- UDP-alpha-D-glucose; 4-O-{poly[(2R)-glycerophospho]-(2R)-glycerophospho}-N-acetyl-beta-D-mannosaminyl-(1->4)-N-acetyl-alpha-D-glucosaminyl-diphospho-ditrans,octacis-undecaprenol

Products
- UDP; 4-O-{poly[(2R)-2-alpha-D-glucosyl-1-glycerophospho]-(2R)-glycerophospho}-N-acetyl-beta-D-mannosaminyl-(1->4)-N-acetyl-alpha-D-glucosaminyl-diphospho-ditrans,octacis-undecaprenol

Pathways
- Teichoic acid biosynthesis (map00552)

The enzyme described above: poly(glycerol-phosphate) alpha-glucosyltransferase
EC 2.4.1.52
Class: Transferases > Glycosyltransferases > Hexosyltransferases
Systematic name: UDP-alpha-D-glucose:4-O-{poly[(2R)-glycerophospho]-(2R)-glycerophospho}-N-acetyl-beta-D-mannosaminyl-(1->4)-N-acetyl-alpha-D-glucosaminyl-diphospho-ditrans,octacis-undecaprenol alpha-D-glucosyltransferase (configuration-retaining)
Also called: UDP glucose-poly(glycerol-phosphate) alpha-glucosyltransferase; uridine diphosphoglucose-poly(glycerol-phosphate) alpha-glucosyltransferase; tagE (gene name); UDP-glucose:poly(glycerol-phosphate) alpha-D-glucosyltransferase

Comment
- Involved in the biosynthesis of poly glycerol phosphate teichoic acids in bacterial cell walls. This enzyme, isolated from Bacillus subtilis 168, adds an alpha-D-glucose to the free OH groups of the glycerol units. The enzyme has a strong preference for UDP-alpha-glucose as the sugar donor. It has no activity with poly(ribitol phosphate).

Orthologs
- poly(glycerol-phosphate) alpha-glucosyltransferase (tagE, K00712)

History
- EC 2.4.1.52 created 1972, modified 2017

References
- GLASER L and BURGER MM. THE SYNTHESIS OF TEICHOIC ACIDS. 3. GLUCOSYLATION OF POLYGLYCEROPHOSPHATE. J Biol Chem 239:3187-91 (1964) PMID:14245359
- Allison SE et al. Studies of the genetics, function, and kinetic mechanism of TagE, the wall teichoic acid glycosyltransferase in Bacillus subtilis 168. J Biol Chem 286:23708-16 (2011) PMID:21558268
